# Toposome

Organism: Homo sapiens
Source: CORUM
Purification: coimmunoprecipitation; ion exchange chromatography
Reference: PMID 15034300

During chromosome segregation, the toposome complex separates entangled circular chromatin DNA about fourfold more efficiently than topoisomerase IIalpha alone.

Subunits (7):
- SRPK1 (SRSF protein kinase 1): SRSF protein kinase 1
- DHX9 (DExH-box helicase 9): ATP-dependent RNA helicase A
- DDX21 (DExD-box helicase 21): Nucleolar RNA helicase 2
- SSRP1 (structure specific recognition protein 1): FACT complex subunit SSRP1
- PRPF8 (pre-mRNA processing factor 8): Pre-mRNA-processing-splicing factor 8
- HNRNPC (heterogeneous nuclear ribonucleoprotein C): Heterogeneous nuclear ribonucleoproteins C1/C2
- TOP2A (DNA topoisomerase II alpha): DNA topoisomerase 2-alpha

Functions: mitotic cell cycle; DNA binding; nucleus; chromosome organization; regulation of cell cycle
